Pathway figure: Pre-rRNA processing pathway in Saccharomyces cerevisiae
Paper: The Final Step in 5.8S rRNA Processing Is Cytoplasmic in Saccharomyces cerevisiae  . Emma Thomson, et al. Mol Cell Biol. 2010 Feb;30(4):976-984. PMC2815566, FIG. 1

Caption: Pre-rRNA processing pathway in Saccharomyces cerevisiae. (A) The structure of the 35S rRNA precursor and locations of processing sites. The pre-rRNA encodes the 18S, 5.8S, and 25S rRNAs, which are flanked by the 5′ and 3′ external transcribed spacers (5′-ETS and 3′-ETS) and separated by internal transcribed spacers 1 and 2 (ITS1 and ITS2). The positions of oligonucleotide probes used for Northern hybridization and FISH analysis are shown in blue and red boxes, respectively. (B) The pre-rRNA processing pathway. RNA polymerase I (Pol I) transcripts undergo one of two alternate fates. The 35S precursor, contained within the 90S preribosome, is generated by cleavage at site B0 within the 3′-ETS. This is followed by posttranscriptional endonucleolytic cleavages (PTC) within the 5′-ETS, at A0 and A1 at the 5′ end of the mature 18S rRNA and within ITS1 at A2. Cleavage at A2 separates the precursors to the 40S and 60S subunits and generates the 20S and 27SA2 pre-rRNAs. Alternately, Pol I transcripts can undergo cotranscriptional cleavage (Co-TC) at the A0, A1, and A2 sites, within the small subunit (SSU) processome. Co-TC cleavage is followed by the assembly of the large subunit (LSU) processome on the nascent RNA transcript. Following either posttranscriptional or cotranscriptional cleavage, the 20S pre-rRNA, contained within a pre-40S particle, is exported from the nucleus to the cytoplasm, where maturation to 18S is completed. The pathway of 5.8S and 25S synthesis occurs within a series of pre-60S particles. The 27SA2 pre-rRNA follows one of two alternate pathways: around 85% is cleaved at the A3 site within ITS2, followed by 5′→3′ exonucleolytic processing gener-ating the 27SBs pre-rRNA. The remaining 15% is processed at site B1L, which is located 8 nt 5′ to B1S, yielding the 27SBL pre-rRNA. These two alternate forms of 27SB are cleaved within ITS2 at site C2, yielding 26S pre-rRNA and the long and short forms of 7S. The 7S pre-rRNAs are converted to 6SL and 6SS by the nuclear exosome and Rrp6. Maturation of 26S to 25S rRNA proceeds by a two-step 5′-exonuclease pathway. Subsequently, pre-60S particles are exported to the cytoplasm, where final maturation to 5.8S is completed.
